Pathway figure: A proposed molecular mechanism leading to nr PN death
Paper: Purkinje neuron degeneration in nervous (nr) mutant mice is mediated by a metabolic pathway involving excess tissue plasminogen activator. Jianxue Li, et al. Proc Natl Acad Sci U S A. 2006 May 16;103(20):7847-7852. PMC1472533, Fig. 6
Text mining of the figure suggests these Homo sapiens genes: COX4I2, PRKD3, COX5A, COX7B2, COX15, PRKCZ, COX6B1, COX8C, PRKCA, PLG, COX11, PRKCD, COX5B, PRKCB, PRKCG, COX17, PRKCE, COX6B2, PRKCQ, COX4I1, COX7A2, PRKCH, COX7A1, COX10, COX6A2, PRKCI, COX8A, COX6A1, COX7B

Caption: Schematic of a proposed molecular mechanism leading to nr PN death. Arrows suggest signaling pathways through which excessive tPA in the nr cerebellum, through direct action or by acting on downstream targets VDAC and BDNF, can mediate nr PN degeneration. A dashed long arrow (right) represents as-yet-unrecognized pathways.
